# BMI1-HPH1-HPH2 complex

Organism: Homo sapiens

## Subunits
Polycomb complex protein BMI-1 (BMI1, UniProt P35226). Component of a Polycomb group (PcG) multiprotein PRC1-like complex, a complex class required to maintain the transcriptionally repressive state of many genes, including Hox genes, throughout development. PcG PRC1 complex acts via chromatin remodeling and modification of histones; it mediates monoubiquitination of histone H2A 'Lys-119', rendering chromatin heritably changed in its expressibility. In the PRC1 complex, it is required to stimulate the E3 ubiquitin-protein ligase activity of RNF2/RING2.
Polyhomeotic-like protein 1 (PHC1, UniProt P78364). Component of a Polycomb group (PcG) multiprotein PRC1-like complex, a complex class required to maintain the transcriptionally repressive state of many genes, including Hox genes, throughout development. PcG PRC1 complex acts via chromatin remodeling and modification of histones; it mediates monoubiquitination of histone H2A 'Lys-119', rendering chromatin heritably changed in its expressibility. Required for proper control of cellular levels of GMNN expression.
Polyhomeotic-like protein 2 (PHC2, UniProt Q8IXK0). Component of a Polycomb group (PcG) multiprotein PRC1-like complex, a complex class required to maintain the transcriptionally repressive state of many genes, including Hox genes, throughout development. PcG PRC1 complex acts via chromatin remodeling and modification of histones; it mediates monoubiquitination of histone H2A 'Lys-119', rendering chromatin heritably changed in its expressibility.